A mathematical model

Component Membrane
  values: V_m = -70.5156 voltage units, C_m = 26 capacitance units, I_stim = 0 current units
  d(V_m)/dtime = (-(I_Na + I_Ca + I_BK - I_stim)) / C_m
Component d_Na
  values: tau_d_Na = 10.26 time units, d_Na = 0
  d_inf_Na = 1 / (1 + exp((V_m + 7) / (-5)))
  d(d_Na)/dtime = (d_inf_Na - d_Na) / tau_d_Na
Component f_Na
  values: tau_f_Na = 112.82 time units, f_Na = 0.9997
  f_inf_Na = 1 / (1 + exp((V_m + 37.4) / 4))
  d(f_Na)/dtime = (f_inf_Na - f_Na) / tau_f_Na
Component i_Na
  values: E_Na = 80 voltage units, G_Na = 28 conductance units
  I_Na = G_Na * f_Na * d_Na * (V_m - E_Na)
Component d_BK
  d_BK = 1 / (1 + exp(V_m / (-17) - 2 * ln(Ca_c / 0.001)))
Component i_BK
  values: E_K = -72 voltage units, G_max_BK = 1.2 conductance units
  I_BK = G_max_BK * d_BK * (V_m - E_K)
Component i_Ca
  values: E_Ca = -20 voltage units, G_MCa = 4 conductance units, q = 4, k_Ca = 0.94 millimolar
  G_Ca = G_MCa * Ca_c^q / (k_Ca^q + Ca_c^q)
  I_Ca = G_Ca * (V_m - E_Ca)
Component intracellular_Ca
  values: Ca_c = 0.2886 millimolar, Ca_s = 2.0014 millimolar, IP_3 = 0.3791 millimolar, V_0 = 0.0002145 millimolar per time units, V_1 = 0.00022094 per time units, V_M2 = 0.0049 millimolar per time units, n = 2, k_2 = 1 millimolar, V_M3 = 0.3224 millimolar per time units, w = 4, k_a = 0.9 millimolar, m = 4, k_r = 2 millimolar, o = 4, k_p = 0.65 millimolar, k_f = 5.85e-05 per time units, K = 0.0006435 per time units, beta = 0.000975 millimolar per time units, eta = 0.0389 per time units, V_M4 = 0.0004875 millimolar per time units, k_4 = 0.5 millimolar, u = 4, P_MV = 0.0325 millimolar per time units, k_v = -68 voltage units, r = 8
  V_in = V_0 + V_1 * IP_3
  V_2 = V_M2 * Ca_c^n / (k_2^n + Ca_c^n)
  V_3 = V_M3 * Ca_c^w / (k_a^w + Ca_c^w) * Ca_s^m / (k_r^m + Ca_s^m) * IP_3^o / (k_p^o + IP_3^o)
  d(IP_3)/dtime = beta - eta * IP_3 - V_M4 * IP_3^u / (k_4^u + IP_3^u) + P_MV * (1 - V_m^r / (k_v^r + V_m^r))
  d(Ca_s)/dtime = V_2 - V_3 - k_f * Ca_s
  d(Ca_c)/dtime = V_in - V_2 + V_3 + k_f * Ca_s - K * Ca_c

This is A Single Cell Mathematical Model of the Ion Currents Underlying Sinoatrial Node Pacemaker Activity (CellML model, repository louis-cf-lin/GI-mathematical-modelling).

Publication: PMID 8869126

This CellML model runs in COR and OpenCell to recreate the published results. The units have been checked and they are consistent.
ABSTRACT: The ionic currents underlying autorhythmicity of the mammalian sinoatrial node and their wider contribution to each phase of the action potential have been investigated in this study using a new single cell mathematical model. The new model provides a review and update of existing formulations of sinoatrial node membrane currents, derived from a wide range of electrophysiological data available in the literature. Simulations of spontaneous activity suggest that the dominant mechanism underlying pacemaker depolarisation is the inward background Na+ current, ib,Na. In contrast to previous models, the decay of the delayed rectifying K+ current, iK, was insignificant during this phase. Despite the presence of a pseudo-outward background current throughout the pacemaker range of potentials (Na-K pump+leak currents), the hyperpolarisation-activated current i(f) was not essential to pacemaker activity. A closer inspection of the current-voltage characteristics of the model revealed that the "instantaneous" time-independent current was inward for holding potentials in the pacemaker range, which rapidly became outward within 2 ms due to the inactivation of the L-type Ca2+ current, iCa,L. This suggests that reports in the literature in which the net background current is outward throughout the pacemaker range of potentials may be exaggerated. The magnitudes of the action potential overshoot and the maximum diastolic potential were determined largely by the reversal potentials of iCa,L and iK respectively. The action potential was sustained by the incomplete deactivation of iCa,L and the Na-Ca exchanger, iNaCa. Despite the incorporation of "square-root" activation by [K]o of all K+ currents, the model was unable to correctly simulate the response to elevated [K]o.
The original paper reference is cited below:
Ion Currents Underlying Sinoatrial Node Pacemaker Activity: A New Single Cell Mathematical Model, Socrates Dokos, Branko Celler, and Nigel Lovell, 1996, Theoretical Journal of Biology , 181, 245-272. PubMed ID: 8869126